# TyrR1 - Alteromonadales

Organism: Alteromonadales
Source: RegPrecise 3
Regulator type: Transcription factor
Regulation mode: activator (repressor)
Genomes: Pseudoalteromonas tunicata D2 (5 genes); Alteromonadales bacterium TW-7 (5 genes); Colwellia psychrerythraea 34H (4 genes); Pseudoalteromonas haloplanktis TAC125 (5 genes); Glaciecola sp. HTCC2999 (3 genes); Alteromonas macleodii 'Deep ecotype' (4 genes); Pseudoalteromonas atlantica T6c (5 genes)
Most common sites: TCGTATTGATTAGTTTACTT, TTGTTCAATATTCTTTACAA, CTGTAATTATTAATTTACTA, CTGTAAAATAAAGTTTACTA, TTGTATCTTTTTGTTTACTA, TTGTAAACAAATAATTCCAA

Regulated gene orthologs, most conserved first:
- tyrR1 (Transcriptional regulator of aromatic amino acid biosynthesis and degradation, TyrR family): 7 of 7 genomes (PTD2_11554, ATW7_09938, CPS_3764, PSHAa2157, GHTCC_010100011249, MADE_02829, Patl_2998)
- tyrA (Chorismate mutase I (EC 5.4.99.5) / Cyclohexadienyl dehydrogenase (EC 1.3.1.12)(EC 1.3.1.43)): 7 of 7 genomes (PTD2_15912, ATW7_05426, CPS_3953, PSHAa0949, GHTCC_010100005829, MADE_01712, Patl_1588)
- phhA (Phenylalanine-4-hydroxylase (EC 1.14.16.1)): 6 of 7 genomes (PTD2_15977, ATW7_09356, CPS_3766, PSHAa2043, MADE_02830, Patl_2999)
- aroF (2-keto-3-deoxy-D-arabino-heptulosonate-7-phosphate synthase (EC 2.5.1.54)): 4 of 7 genomes (CPS_3954, GHTCC_010100005834, MADE_01711, Patl_1587)
- phhB (Pterin-4-alpha-carbinolamine dehydratase (EC 4.2.1.96)): 3 of 7 genomes (PTD2_15982, ATW7_09351, PSHAa2042)
- tyrP (Tyrosine-specific transport protein): 3 of 7 genomes (PTD2_03281, ATW7_05466, PSHAa2117)
- hpd (4-hydroxyphenylpyruvate dioxygenase (EC 1.13.11.27)): 1 of 7 genomes (Patl_2997)

Biological process: Aromatic amino acid metabolism
Effector: Tyrosine; Phenylalanine
Regulator family: TyrR
